A KEGG reference pathway (all organisms)

Reaction sequence 1
(1) (S)-1-Pyrroline-5-carboxylate + Malonyl-CoA => (2S,5S)-trans-Carboxymethylproline. Reaction R10485: Malonyl-CoA + (S)-1-Pyrroline-5-carboxylate + H2O <=> CoA + (2S,5S)-trans-Carboxymethylproline + CO2 [EC 2.3.1.226]. Catalysed by carboxymethylproline synthase (cpmB, carB, K18317); carboxymethylproline synthase (thnE, K18583).
(2) (2S,5S)-trans-Carboxymethylproline => (3S,5S)-Carbapenam-3-carboxylic acid. Reaction R10556: ATP + (2S,5S)-trans-Carboxymethylproline <=> AMP + Diphosphate + (3S,5S)-Carbapenam-3-carboxylic acid [EC 6.3.3.6]. Catalysed by carbapenam-3-carboxylate synthase (cpmA, carA, K18316); carbapenam-3-carboxylate synthase (thnM, K18582).
(3) (3S,5S)-Carbapenam-3-carboxylic acid => (5R)-Carbapen-2-em-3-carboxylate. Reaction R10415: (3S,5S)-Carbapenam-3-carboxylic acid + 2-Oxoglutarate + Oxygen <=> (5R)-Carbapen-2-em-3-carboxylate + Succinate + CO2 + H2O [EC 1.14.20.3, 1.14.20.-]. Catalysed by (5R)-carbapenem-3-carboxylate synthase (cpmC, carC, K18315).

Further reactions
- Pantetheine + (3S,5S)-Carbapenam-3-carboxylic acid => (2R,3R,5R)-2-(S-Pantetheinyl)-carbapenam-3-carboxylate. Reaction R13537: Pantetheine + (3S,5S)-Carbapenam-3-carboxylic acid + S-Adenosyl-L-methionine <=> (2R,3R,5S)-2-(S-Pantetheinyl)-carbapenam-3-carboxylate + 5'-Deoxyadenosine + L-Methionine [EC 4.4.1.44]. Catalysed by 2-(S-pantetheinyl)-carbapenam-3-carboxylate synthase (thnL, K18563).
- (2R,3R,5R)-2-(S-Pantetheinyl)-carbapenam-3-carboxylate => (2R,3R,5S,6R)-6-(Methyl)-2-(S-pantetheinyl)-carbapenam-3-carboxylate. Reaction R13357: (2R,3R,5R)-2-(S-Pantetheinyl)-carbapenam-3-carboxylate + 2 S-Adenosyl-L-methionine + Reduced acceptor <=> (2R,3R,5S,6R)-6-(Methyl)-2-(S-pantetheinyl)-carbapenam-3-carboxylate + S-Adenosyl-L-homocysteine + 5'-Deoxyadenosine + L-Methionine + Acceptor [EC 2.1.1.394]. Catalysed by 2-(S-pantetheinyl)-carbapenam-3-carboxylate methyltransferase (thnK, K18537).
- (2R,3R,5S,6R)-6-(Methyl)-2-(S-pantetheinyl)-carbapenam-3-carboxylate => (2R,3R,5S,6R)-6-(Ethyl)-2-(S-pantetheinyl)-carbapenam-3-carboxylate. Reaction R13358: (2R,3R,5S,6R)-6-(Methyl)-2-(S-pantetheinyl)-carbapenam-3-carboxylate + 2 S-Adenosyl-L-methionine + Reduced acceptor <=> (2R,3R,5S,6R)-6-(Ethyl)-2-(S-pantetheinyl)-carbapenam-3-carboxylate + S-Adenosyl-L-homocysteine + 5'-Deoxyadenosine + L-Methionine + Acceptor [EC 2.1.1.394]. Catalysed by 2-(S-pantetheinyl)-carbapenam-3-carboxylate methyltransferase (thnK, K18537).
- (5R)-Carbapen-2-em-3-carboxylate + Pantetheine => 6-Desethyl-OA-6129 A. Reaction R13538: Pantetheine + (5R)-Carbapen-2-em-3-carboxylate + S-Adenosyl-L-methionine <=> 6-Desethyl-OA-6129 A + 5'-Deoxyadenosine + L-Methionine [EC 4.4.1.44]. Catalysed by 2-(S-pantetheinyl)-carbapenam-3-carboxylate synthase (thnL, K18563).
- L-Glutamate => L-Glutamyl 5-phosphate. Reaction R00239: ATP + L-Glutamate <=> ADP + L-Glutamyl 5-phosphate [EC 2.7.2.11]. Catalysed by glutamate 5-kinase (proB, K00931). Genes: budding yeast PRO1, YHR033W; E. coli proB.
- L-Glutamyl 5-phosphate => L-Glutamate 5-semialdehyde. Reaction R03313: L-Glutamate 5-semialdehyde + Orthophosphate + NADP+ <=> L-Glutamyl 5-phosphate + NADPH + H+ [EC 1.2.1.41]. Catalysed by glutamate-5-semialdehyde dehydrogenase (proA, K00147). Genes: budding yeast PRO2; E. coli proA.
- L-Glutamate 5-semialdehyde <=> (S)-1-Pyrroline-5-carboxylate. Reaction R03314: L-Glutamate 5-semialdehyde <=> (S)-1-Pyrroline-5-carboxylate + H2O. Non-enzymatic.
- L-Proline => (S)-1-Pyrroline-5-carboxylate. Reaction R10507: L-Proline + FAD <=> (S)-1-Pyrroline-5-carboxylate + FADH2 [EC 1.5.-.-]. Catalysed by carbapenem biosynthesis protein, putative proline dehydrogenase (cpmD, carD, K18318); carbapenem biosynthesis protein CpmE (cpmE, carE, K18319).
- N-Acetylthienamycin <=> Thienamycin. Reaction R10745: Acetyl-CoA + Thienamycin <=> CoA + N-Acetylthienamycin [EC 2.3.1.-]. Catalysed by N-acetyltransferase (thnF, cmmF, K18566).
- CoA => Pantetheine 4'-phosphate. Reaction R10747: CoA + H2O <=> Pantetheine 4'-phosphate + Adenosine 3',5'-bisphosphate [EC 3.6.1.77, 3.6.1.-]. Catalysed by coenzyme A diphosphatase (thnR, K18568).
- Pantetheine 4'-phosphate => Pantetheine. Reaction R10748: Pantetheine 4'-phosphate + H2O <=> Pantetheine + Orthophosphate [EC 3.1.3.110, 3.1.3.-]. Catalysed by 4'-phosphopantetheine phosphatase (thnH, K18569).
- Pantetheine + C20821 => OA-6129 A. Reaction R10749: C20821 + Pantetheine <=> OA-6129 A.
- OA-6129 A => OA-6129 B2. Reaction R10735: OA-6129 A + 2-Oxoglutarate + Oxygen <=> OA-6129 B2 + Succinate + CO2 [EC 1.14.20.-]. Catalysed by 2-oxoglutarate-dependent dioxygenase (thnQ, cmmQ, K18562).
- Reaction R10750: OA-6129 B2 <=> OA-6129 B1. Catalysed by putative hydratase (cmm17, K18570).
- OA-6129 B1 => OA-6129 C. Reaction R10751: 3'-Phosphoadenylyl sulfate + OA-6129 B1 <=> Adenosine 3',5'-bisphosphate + OA-6129 C [EC 2.8.2.-]. Catalysed by putative sulfotransferase (cmmSu, K18571).
- OA-6129 C => Deacetylepithienamycin F. Reaction R10752: OA-6129 C + H2O <=> Deacetylepithienamycin F + Pantothenate [EC 3.5.1.-]. Catalysed by putative pantetheine hydrolase (cmmT, thnT, K18572).
- Deacetylepithienamycin F => Epithienamycin F. Reaction R10746: Acetyl-CoA + Deacetylepithienamycin F <=> CoA + Epithienamycin F [EC 2.3.1.-]. Catalysed by N-acetyltransferase (thnF, cmmF, K18566).
- Epithienamycin F => Epithienamycin E. Reaction R10741: Epithienamycin F + 2-Oxoglutarate + Oxygen <=> Epithienamycin E + Succinate + CO2 + H2O [EC 1.14.20.-]. Catalysed by 2-oxoglutarate-dependent dioxygenase (thnG, cmmG, K18565).
- Epithienamycin E => MM 4550. Reaction R10742: Epithienamycin E + 2-Oxoglutarate + Oxygen <=> MM 4550 + Succinate + CO2 [EC 1.14.20.-]. Catalysed by 2-oxoglutarate-dependent dioxygenase (thnG, cmmG, K18565).
- Reaction R10753: C20818 <=> C20822.
- Reaction R10754: C20822 <=> C20823.
- Reaction R10755: C20823 <=> C20819.
- Reaction R10739: C20819 <=> 2,3-Dihydrothienamycin.
- 2,3-Dihydrothienamycin => Thienamycin. Reaction R10740: 2,3-Dihydrothienamycin + 2-Oxoglutarate + Oxygen <=> Thienamycin + Succinate + CO2 + H2O [EC 1.14.20.-]. Catalysed by 2-oxoglutarate-dependent dioxygenase (thnG, cmmG, K18565).
- Reaction R10756: C20822 <=> Northienamycin.
- C23073 => 8-Dehydroxythienamycin. Reaction R13547: C23073 + H2O <=> 8-Dehydroxythienamycin + Pantothenate. Catalysed by putative pantetheine hydrolase (cmmT, thnT, K18572).
- Reaction R10744: 8-Dehydroxythienamycin <=> Thienamycin.
- 8-Dehydroxythienamycin => PS-5. Reaction R13548: 8-Dehydroxythienamycin + Acetyl-CoA <=> PS-5 + CoA [EC 2.3.1.-]. Catalysed by N-acetyltransferase (thnF, cmmF, K18566).
- 8-Dehydroxythienamycin => Thienamycin. Reaction R13553: 8-Dehydroxythienamycin + 2-Oxoglutarate + Oxygen <=> Thienamycin + Succinate + CO2 [EC 1.14.20.-]. Catalysed by 2-oxoglutarate-dependent dioxygenase (thnQ, cmmQ, K18562).
- Reaction R13554: L-Glutamate <=> L-Glutamate 5-semialdehyde. Catalysed by thienamycin biosynthesis protein ThnN (thnN, K18538); thienamycin biosynthesis protein ThnO (thnO, K18539).
- Reaction R13555: (2R,3R,5S,6R)-6-(Ethyl)-2-(S-pantetheinyl)-carbapenam-3-carboxylate <=> C23073.

This pathway is Carbapenem biosynthesis.
KEGG reference pathway map00332
Class: Metabolism > Biosynthesis of other secondary metabolites

Carbapenems are broad-spectrum beta-lactam antibiotics, which are often considered as the antibiotics of last resort. A naturally occurring carbapenem, thienamycin, was first discovered in Streptomyces cattleya. This diagram shows how a simple carbapenem, carbapenem-3-carboxylate, is synthesized from malonyl-CoA and pyrroline-5-carboxylate. For structurally complex carbapenems, such as thienamycin, olivanic acid, epi-thienamycin and carbapenems of the OA-6129 group, uncertainty remains about the mechanism and timing for the inversion of the C-5 carbapenam bridgehead, the desaturation of the C-2/C-3 bond and the attachment of the C-2 and C-6 side chains.

Modules
- Carbapenem-3-carboxylate biosynthesis, pyrroline-5-carboxylate + malonyl-CoA => carbapenem-3-carboxylate (M00675)

Related pathways
- Arginine and proline metabolism (map00330)

Cross-references
- GO: 1901769

References
- Stapon A et al. Carbapenem biosynthesis: confirmation of stereochemical assignments and the role of CarC in the ring stereoinversion process from L-proline. J Am Chem Soc 125:8486-93 (2003) doi:10.1021/ja034248a
- Sleeman MC et al. Biosynthesis of carbapenem antibiotics: new carbapenam substrates for carbapenem synthase (CarC). Chembiochem 5:879-82 (2004) doi:10.1002/cbic.200300908
- Sleeman MC and Schofield CJ. Carboxymethylproline synthase (CarB), an unusual carbon-carbon bond-forming enzyme of the crotonase superfamily involved in carbapenem biosynthesis. J Biol Chem 279:6730-6 (2004) doi:10.1074/jbc.M311824200
- Hamed RB et al. Evidence that thienamycin biosynthesis proceeds via C-5 epimerization: ThnE catalyzes the formation of (2S,5S)-trans-carboxymethylproline. Chembiochem 10:246-50 (2009) doi:10.1002/cbic.200800652
- Bodner MJ et al. Definition of the common and divergent steps in carbapenem beta-lactam antibiotic biosynthesis. Chembiochem 12:2159-65 (2011) doi:10.1002/cbic.201100366
- Derzelle S et al. Identification, characterization, and regulation of a cluster of genes involved in carbapenem biosynthesis in Photorhabdus luminescens. Appl Environ Microbiol 68:3780-9 (2002) doi:10.1128/AEM.68.8.3780-3789.2002
- Rodriguez M et al. Mutational analysis of the thienamycin biosynthetic gene cluster from Streptomyces cattleya. Antimicrob Agents Chemother 55:1638-49 (2011) doi:10.1128/AAC.01366-10
- Williamson JM et al. Biosynthesis of the beta-lactam antibiotic, thienamycin, by Streptomyces cattleya. J Biol Chem 260:4637-47 (1985) PMID:3988730
- Nunez LE et al. The biosynthetic gene cluster for the beta-lactam carbapenem thienamycin in Streptomyces cattleya. Chem Biol 10:301-11 (2003) doi:10.1016/S1074-5521(03)00069-3
- Sinner EK et al. ThnL, a B12-dependent radical S-adenosylmethionine enzyme, catalyzes thioether bond formation in carbapenem biosynthesis. Proc Natl Acad Sci U S A 119:e2206494119 (2022) doi:10.1073/pnas.2206494119
- Bodner MJ et al. Non-heme iron oxygenases generate natural structural diversity in carbapenem antibiotics. J Am Chem Soc 132:12-3 (2010) doi:10.1021/ja907320n
- Freeman MF et al. Four enzymes define the incorporation of coenzyme A in thienamycin biosynthesis. Proc Natl Acad Sci U S A 105:11128-33 (2008) doi:10.1073/pnas.0804500105
- Buller AR et al. Autoproteolytic activation of ThnT results in structural reorganization necessary for substrate binding and catalysis. J Mol Biol 422:508-18 (2012) doi:10.1016/j.jmb.2012.06.012
- Li R et al. Identification and characterization of the carbapenem MM 4550 and its gene cluster in Streptomyces argenteolus ATCC 11009. Chembiochem 15:320-31 (2014) doi:10.1002/cbic.201300319
- Hamed RB et al. The enzymes of beta-lactam biosynthesis. Nat Prod Rep 30:21-107 (2013) doi:10.1039/c2np20065a
- PubMed ids linked to this entry: 12147472, 12725858, 12848554, 14625287, 15174175, 18678912, 19090510, 20017478, 21263049, 21913298, 22706025, 23135477, 24420617, 35969793, 3988730
